Ortholog: Enterobacteria phage tail fiber assembly protein
KEGG ortholog K26980
Symbol: tfa

Pathways:
  Virion - Bacteriophage lambda (map03258)

Functional classification:
  KEGG Orthology (KO) > Brite Hierarchies > Viral protein families > Viral proteins
  Viral proteins > dsDNA viruses (phages) > Escherichia phage

Genes in model organisms:
  Escherichia coli K-12 MG1655: tfaQ

References:
  Montag D and Henning U. An open reading frame in the Escherichia coli bacteriophage lambda genome encodes a protein that functions in assembly of the long tail fibers of bacteriophage T4. J Bacteriol 169:5884-6 (1987) PMID:2960666
